PCGF6
Organism: Homo sapiens
Identifier: Q9BYE7
Protein name: Polycomb group RING finger protein 6

Regulation collected from pathway and interaction resources:
BIRC6+RPS27A complex activates PCGF6 [SIGNOR; PMID 34199813]
BIRC6+UBA52 complex activates PCGF6 [SIGNOR; PMID 34199813]
BIRC6+UBB complex activates PCGF6 [SIGNOR; PMID 34199813]
BIRC6+UBC complex activates PCGF6 [SIGNOR; PMID 34199813]
CDK7 (Cyclin-dependent kinase 7) acts on PCGF6 [HPRD, HPRD-phos, Kinexus, PhosphoPoint, PhosphoSite, SIGNOR, iPTMnet; PMID 12167161]
RPS27A+UBE2A complex activates PCGF6 [SIGNOR; PMID 34199813]
RPS27A+UBE2B complex activates PCGF6 [SIGNOR; PMID 34199813]
RPS27A+UBE2C complex activates PCGF6 [SIGNOR; PMID 34199813]
RPS27A+UBE2D1 complex activates PCGF6 [SIGNOR; PMID 34199813]
RPS27A+UBE2D2 complex activates PCGF6 [SIGNOR; PMID 34199813]
RPS27A+UBE2D3 complex activates PCGF6 [SIGNOR; PMID 34199813]
RPS27A+UBE2D4 complex activates PCGF6 [SIGNOR; PMID 34199813]
RPS27A+UBE2E1 complex activates PCGF6 [SIGNOR; PMID 34199813]
RPS27A+UBE2E2 complex activates PCGF6 [SIGNOR; PMID 34199813]
RPS27A+UBE2E3 complex activates PCGF6 [SIGNOR; PMID 34199813]
RPS27A+UBE2G1 complex activates PCGF6 [SIGNOR; PMID 34199813]
RPS27A+UBE2G2 complex activates PCGF6 [SIGNOR; PMID 34199813]
RPS27A+UBE2H complex activates PCGF6 [SIGNOR; PMID 34199813]
RPS27A+UBE2I complex activates PCGF6 [SIGNOR; PMID 34199813]
RPS27A+UBE2J1 complex activates PCGF6 [SIGNOR; PMID 34199813]
RPS27A+UBE2J2 complex activates PCGF6 [SIGNOR; PMID 34199813]
RPS27A+UBE2K complex activates PCGF6 [SIGNOR; PMID 34199813]
RPS27A+UBE2L3 complex activates PCGF6 [SIGNOR; PMID 34199813]
RPS27A+UBE2L5 complex activates PCGF6 [SIGNOR; PMID 34199813]
RPS27A+UBE2L6 complex activates PCGF6 [SIGNOR; PMID 34199813]
RPS27A+UBE2M complex activates PCGF6 [SIGNOR; PMID 34199813]
RPS27A+UBE2N complex activates PCGF6 [SIGNOR; PMID 34199813]
RPS27A+UBE2NL complex activates PCGF6 [SIGNOR; PMID 34199813]
RPS27A+UBE2Q1 complex activates PCGF6 [SIGNOR; PMID 34199813]
RPS27A+UBE2Q2 complex activates PCGF6 [SIGNOR; PMID 34199813]
RPS27A+UBE2R2 complex activates PCGF6 [SIGNOR; PMID 34199813]
RPS27A+UBE2S complex activates PCGF6 [SIGNOR; PMID 34199813]
RPS27A+UBE2T complex activates PCGF6 [SIGNOR; PMID 34199813]
RPS27A+UBE2U complex activates PCGF6 [SIGNOR; PMID 34199813]
RPS27A+UBE2V1 complex activates PCGF6 [SIGNOR; PMID 34199813]
RPS27A+UBE2V2 complex activates PCGF6 [SIGNOR; PMID 34199813]
RPS27A+UBE2W complex activates PCGF6 [SIGNOR; PMID 34199813]
RPS27A+UBE2Z complex activates PCGF6 [SIGNOR; PMID 34199813]
UBA52+UBE2A complex activates PCGF6 [SIGNOR; PMID 34199813]
UBA52+UBE2B complex activates PCGF6 [SIGNOR; PMID 34199813]
UBA52+UBE2C complex activates PCGF6 [SIGNOR; PMID 34199813]
UBA52+UBE2D1 complex activates PCGF6 [SIGNOR; PMID 34199813]
UBA52+UBE2D2 complex activates PCGF6 [SIGNOR; PMID 34199813]
UBA52+UBE2D3 complex activates PCGF6 [SIGNOR; PMID 34199813]
UBA52+UBE2D4 complex activates PCGF6 [SIGNOR; PMID 34199813]
UBA52+UBE2E1 complex activates PCGF6 [SIGNOR; PMID 34199813]
UBA52+UBE2E2 complex activates PCGF6 [SIGNOR; PMID 34199813]
UBA52+UBE2E3 complex activates PCGF6 [SIGNOR; PMID 34199813]
UBA52+UBE2G1 complex activates PCGF6 [SIGNOR; PMID 34199813]
UBA52+UBE2G2 complex activates PCGF6 [SIGNOR; PMID 34199813]
UBA52+UBE2H complex activates PCGF6 [SIGNOR; PMID 34199813]
UBA52+UBE2I complex activates PCGF6 [SIGNOR; PMID 34199813]
UBA52+UBE2J1 complex activates PCGF6 [SIGNOR; PMID 34199813]
UBA52+UBE2J2 complex activates PCGF6 [SIGNOR; PMID 34199813]
UBA52+UBE2K complex activates PCGF6 [SIGNOR; PMID 34199813]
UBA52+UBE2L3 complex activates PCGF6 [SIGNOR; PMID 34199813]
UBA52+UBE2L5 complex activates PCGF6 [SIGNOR; PMID 34199813]
UBA52+UBE2L6 complex activates PCGF6 [SIGNOR; PMID 34199813]
UBA52+UBE2M complex activates PCGF6 [SIGNOR; PMID 34199813]
UBA52+UBE2N complex activates PCGF6 [SIGNOR; PMID 34199813]
UBA52+UBE2NL complex activates PCGF6 [SIGNOR; PMID 34199813]
UBA52+UBE2Q1 complex activates PCGF6 [SIGNOR; PMID 34199813]
UBA52+UBE2Q2 complex activates PCGF6 [SIGNOR; PMID 34199813]
UBA52+UBE2R2 complex activates PCGF6 [SIGNOR; PMID 34199813]
UBA52+UBE2S complex activates PCGF6 [SIGNOR; PMID 34199813]
UBA52+UBE2T complex activates PCGF6 [SIGNOR; PMID 34199813]
UBA52+UBE2U complex activates PCGF6 [SIGNOR; PMID 34199813]
UBA52+UBE2V1 complex activates PCGF6 [SIGNOR; PMID 34199813]
UBA52+UBE2V2 complex activates PCGF6 [SIGNOR; PMID 34199813]
UBA52+UBE2W complex activates PCGF6 [SIGNOR; PMID 34199813]
UBA52+UBE2Z complex activates PCGF6 [SIGNOR; PMID 34199813]
UBB+UBE2A complex activates PCGF6 [SIGNOR; PMID 34199813]
UBB+UBE2B complex activates PCGF6 [SIGNOR; PMID 34199813]
UBB+UBE2C complex activates PCGF6 [SIGNOR; PMID 34199813]
UBB+UBE2D1 complex activates PCGF6 [SIGNOR; PMID 34199813]
UBB+UBE2D2 complex activates PCGF6 [SIGNOR; PMID 34199813]
UBB+UBE2D3 complex activates PCGF6 [SIGNOR; PMID 34199813]
UBB+UBE2D4 complex activates PCGF6 [SIGNOR; PMID 34199813]
UBB+UBE2E1 complex activates PCGF6 [SIGNOR; PMID 34199813]
UBB+UBE2E2 complex activates PCGF6 [SIGNOR; PMID 34199813]
UBB+UBE2E3 complex activates PCGF6 [SIGNOR; PMID 34199813]
UBB+UBE2G1 complex activates PCGF6 [SIGNOR; PMID 34199813]
UBB+UBE2G2 complex activates PCGF6 [SIGNOR; PMID 34199813]
UBB+UBE2H complex activates PCGF6 [SIGNOR; PMID 34199813]
UBB+UBE2I complex activates PCGF6 [SIGNOR; PMID 34199813]
UBB+UBE2J1 complex activates PCGF6 [SIGNOR; PMID 34199813]
UBB+UBE2J2 complex activates PCGF6 [SIGNOR; PMID 34199813]
UBB+UBE2K complex activates PCGF6 [SIGNOR; PMID 34199813]
UBB+UBE2L3 complex activates PCGF6 [SIGNOR; PMID 34199813]
UBB+UBE2L5 complex activates PCGF6 [SIGNOR; PMID 34199813]
UBB+UBE2L6 complex activates PCGF6 [SIGNOR; PMID 34199813]
UBB+UBE2M complex activates PCGF6 [SIGNOR; PMID 34199813]
UBB+UBE2N complex activates PCGF6 [SIGNOR; PMID 34199813]
UBB+UBE2NL complex activates PCGF6 [SIGNOR; PMID 34199813]
UBB+UBE2Q1 complex activates PCGF6 [SIGNOR; PMID 34199813]
UBB+UBE2Q2 complex activates PCGF6 [SIGNOR; PMID 34199813]
UBB+UBE2R2 complex activates PCGF6 [SIGNOR; PMID 34199813]
UBB+UBE2S complex activates PCGF6 [SIGNOR; PMID 34199813]
UBB+UBE2T complex activates PCGF6 [SIGNOR; PMID 34199813]
UBB+UBE2U complex activates PCGF6 [SIGNOR; PMID 34199813]
UBB+UBE2V1 complex activates PCGF6 [SIGNOR; PMID 34199813]
UBB+UBE2V2 complex activates PCGF6 [SIGNOR; PMID 34199813]
UBB+UBE2W complex activates PCGF6 [SIGNOR; PMID 34199813]
UBB+UBE2Z complex activates PCGF6 [SIGNOR; PMID 34199813]
UBC+UBE2A complex activates PCGF6 [SIGNOR; PMID 34199813]
UBC+UBE2B complex activates PCGF6 [SIGNOR; PMID 34199813]
UBC+UBE2C complex activates PCGF6 [SIGNOR; PMID 34199813]
UBC+UBE2D1 complex activates PCGF6 [SIGNOR; PMID 34199813]
UBC+UBE2D2 complex activates PCGF6 [SIGNOR; PMID 34199813]
UBC+UBE2D3 complex activates PCGF6 [SIGNOR; PMID 34199813]
UBC+UBE2D4 complex activates PCGF6 [SIGNOR; PMID 34199813]
UBC+UBE2E1 complex activates PCGF6 [SIGNOR; PMID 34199813]
UBC+UBE2E2 complex activates PCGF6 [SIGNOR; PMID 34199813]
UBC+UBE2E3 complex activates PCGF6 [SIGNOR; PMID 34199813]
UBC+UBE2G1 complex activates PCGF6 [SIGNOR; PMID 34199813]
UBC+UBE2G2 complex activates PCGF6 [SIGNOR; PMID 34199813]
UBC+UBE2H complex activates PCGF6 [SIGNOR; PMID 34199813]
UBC+UBE2I complex activates PCGF6 [SIGNOR; PMID 34199813]
UBC+UBE2J1 complex activates PCGF6 [SIGNOR; PMID 34199813]
UBC+UBE2J2 complex activates PCGF6 [SIGNOR; PMID 34199813]
UBC+UBE2K complex activates PCGF6 [SIGNOR; PMID 34199813]
UBC+UBE2L3 complex activates PCGF6 [SIGNOR; PMID 34199813]
UBC+UBE2L5 complex activates PCGF6 [SIGNOR; PMID 34199813]
UBC+UBE2L6 complex activates PCGF6 [SIGNOR; PMID 34199813]
UBC+UBE2M complex activates PCGF6 [SIGNOR; PMID 34199813]
UBC+UBE2N complex activates PCGF6 [SIGNOR; PMID 34199813]
UBC+UBE2NL complex activates PCGF6 [SIGNOR; PMID 34199813]
UBC+UBE2Q1 complex activates PCGF6 [SIGNOR; PMID 34199813]
UBC+UBE2Q2 complex activates PCGF6 [SIGNOR; PMID 34199813]
UBC+UBE2R2 complex activates PCGF6 [SIGNOR; PMID 34199813]
UBC+UBE2S complex activates PCGF6 [SIGNOR; PMID 34199813]
UBC+UBE2T complex activates PCGF6 [SIGNOR; PMID 34199813]
UBC+UBE2U complex activates PCGF6 [SIGNOR; PMID 34199813]
UBC+UBE2V1 complex activates PCGF6 [SIGNOR; PMID 34199813]
UBC+UBE2V2 complex activates PCGF6 [SIGNOR; PMID 34199813]
UBC+UBE2W complex activates PCGF6 [SIGNOR; PMID 34199813]
UBC+UBE2Z complex activates PCGF6 [SIGNOR; PMID 34199813]
Phosphorylation at Ser30 by CDK7 [HPRD, KEA, PhosphoSite, SIGNOR; PMID 12167161]
Binding partners, no direction known: CBX7 [HINT, IntAct; PMID 21282530, 33961781]; CBX8 [HINT, IntAct; PMID 21282530, 33961781]; E2F6 [HPRD, SPIKE; PMID 11171983, 16189514]; RING1 [HINT, HuRI, IntAct, Lit-BM-17; PMID 12167161, 33961781, 22493164, 22325352, 27705803]; RNF2 [HINT, HPRD, InnateDB, IntAct, Lit-BM-17; PMID 12167161, 21596310, 26151332, 26496610, 33961781, 12183370, 24457600, 22493164, 22325352, 27705803]

Intercellular roles and location: intracellular